Source: MetaCyc pathway diagram

Processes:
1. glu + H+ => 4-aminobutanoate + CO2
   catalysed by: glutamate decarboxylase; GAD-65; GadB (needs or is activated by PLP, Br, Cl, F) (inhibited by maleate, Hg2+, succinate, acetylenedicarboxylate, Cd2+, pimelate, (E)-glutaconate, glutarate, chelidonate, 3,5-dihydroxybenzoate, Zn2+, chelidamate, 2-mercaptosuccinate, protocatechuate, cyclogutamate, isophthalate, adipate, 4,5-dihydroxyisophthalate, gallate, 4-bromoisophthalate, 3-sulfanylpropanoate, oxalate, azelate, terephthalate, Cu2+, fumarate, malonate, phthalate, suberate); GAD-67; GadA (needs or is activated by PLP, Cl, Br, F) (inhibited by acetylenedicarboxylate, protocatechuate, Cd2+, azelate, 3,5-dihydroxybenzoate, Zn2+, terephthalate, 4-bromoisophthalate, oxalate, succinate, Hg2+, isophthalate, adipate, 4,5-dihydroxyisophthalate, chelidonate, cyclogutamate, chelidamate, 2-mercaptosuccinate, glutarate, (E)-glutaconate, pimelate, gallate, 3-sulfanylpropanoate, Cu2+, malonate, fumarate, phthalate, suberate, maleate)

The pathway described above is: L-glutamate degradation IX (via 4-aminobutanoate)

Identifier: PWY0-1305
